Band 3 anion transport protein (SLC4A1, UniProt P02730)

Organism: Homo sapiens

Transport:
Hydrogen carbonate: Cytosol => Extracellular Space; transporter in Cell Membrane

Function:
Functions both as a transporter that mediates electroneutral anion exchange across the cell membrane and as a structural protein. Major integral membrane glycoprotein of the erythrocyte membrane; required for normal flexibility and stability of the erythrocyte membrane and for normal erythrocyte shape via the interactions of its cytoplasmic domain with cytoskeletal proteins, glycolytic enzymes, and hemoglobin. Functions as a transporter that mediates the 1:1 exchange of inorganic anions across the erythrocyte membrane. Mediates chloride-bicarbonate exchange in the kidney, and is required for normal acidification of the urine.